NGL signalling
Organism: Homo sapiens
Source: CellChatDB v2

Ligand -> receptor pairs (+ joins subunits):
LRRC4C -> NTNG1 (cell-cell contact; KEGG: hsa04514)
LRRC4 -> NTNG2 (cell-cell contact; KEGG: hsa04514)
LRRC4B -> PTPRF (cell-cell contact; KEGG: hsa04514)

Ligand-side genes: LRRC4 (Leucine-rich repeat-containing protein 4); LRRC4B (Leucine-rich repeat-containing protein 4B); LRRC4C (Leucine-rich repeat-containing protein 4C)
Receptor genes: NTNG1 (Netrin-G1); NTNG2 (Netrin-G2); PTPRF (Receptor-type tyrosine-protein phosphatase F)